Organism: Mus musculus
Source: PhosphoSitePlus kinase-substrate dataset
Notation: residue and position, then seven residues on each side, with modifiable residues in lower case

Substrates (4):
- Osbpl3 (oxysterol binding protein-like 3): S302 SGPVRLHssNPNLST (in vivo); S303 GPVRLHssNPNLSTL (in vivo); S250 DVLHRtYsAPAINAI (in vivo); T248 SMDVLHRtYsAPAIN (in vivo); S264 IQGGAFEsPKKEKRP (in vivo, human kinase)
- Stat3 (signal transducer and activator of transcription 3): Y705 DPGsAAPyLktkFIC (in vitro); S727 NtIDLPMsPRTLDSL (in vivo, human kinase)
- Stat1 (signal transducer and activator of transcription 1): S727 tDNLLPMsPEEFDEM in STAT1_TAZ2bind (in vitro); S727 tDNLLPMsPEEFDEM in STAT1_TAZ2bind (in vivo, human kinase)
- Stat5a (signal transducer and activator of transcription 5A): S725 TYMDQAPsPVVCPQP (in vitro); S725 TYMDQAPsPVVCPQP (in vivo, human kinase)

Kinase: Cdk8 (cyclin dependent kinase 8)
